Reaction: (2R,3S)-2,4',5,7-tetrahydroxyisoflavanone + NADP(+) + H2O = O2 + NADPH + apigenin
Not balanced or not checked.
Compounds:
- (2R,3S)-2,4',5,7-tetrahydroxyisoflavanone (MNXM2322; metacycM:CPD-3161), C15H12O6, charge 0, SMILES O=C1C2=C(O)C=C(O)C=C2O[C@@H](O)[C@@H]1C1=CC=C(O)C=C1
- NADP(+) (MNXM5; chebi:58349), C21H25N7O17P3, charge -3, SMILES NC(=O)C1=CC=C[N+]([C@@H]2O[C@H](COP(=O)([O-])OP(=O)([O-])OC[C@H]3O[C@@H](N4C=NC5=C4N=CN=C5N)[C@H](OP(=O)([O-])[O-])[C@@H]3O)[C@@H](O)[C@H]2O)=C1
- H2O (WATER; mnx:WATER), H2O, charge 0, SMILES [H]O[H]
- O2 (MNXM735438; chebi:15379), O2, charge 0, SMILES O=O
- NADPH (MNXM738702; chebi:57783), C21H26N7O17P3, charge -4, SMILES NC(=O)C1=CN([C@@H]2O[C@H](COP(=O)([O-])OP(=O)([O-])OC[C@H]3O[C@@H](N4C=NC5=C4N=CN=C5N)[C@H](OP(=O)([O-])[O-])[C@@H]3O)[C@@H](O)[C@H]2O)C=CC1
- apigenin (MNXM879; chebi:58470), C15H9O5, charge -1, SMILES O=C1C=C(C2=CC=C(O)C=C2)OC2=C1C(O)=CC([O-])=C2

The same reaction in each source database:
- ModelSEED: NADPH + O2 + 4 H+ + Apigenin = H2O + NADP + 2-Hydroxy-2,3-dihydrogenistein

Names: apigenin,NADPH:oxygen oxidoreductase (isoflavanone-forming); 2-hydroxyisoflavanone synthase; RXN-7750.c
EC numbers: 1.14.13.86 (Transferred entry: 1.14.13.136)
Source identifiers: ModelSEED rxn24422
MetaNetX MNXR176993
